MNXR153108: reaction in the MetaNetX namespace

Reaction: methylbimane + mycothiol = Bimane conjugated mycothiol (mtb)
Not balanced or not checked.

The same reaction in each source database:
- BiGG BMNMSHS: 2 H+ + Bimane conjugated mycothiol (mtb) = Mycothiol (reduced) + Bimane
